Glyoxylate and dicarboxylate metabolism - Dolosigranulum pigrum in Dolosigranulum pigrum
Subsystem of iDPM21RW: Model of Dolosigranulum pigrum 83VPs KB5 (BioModels MODEL2012220003), a genome-scale metabolic model of Dolosigranulum pigrum. It holds 10 reactions and 13 genes.

- 2 Acetyl-CoA ⇌ Acetoacetyl-CoA + Coenzyme A in the cytosol. Acetyl-CoA C-acetyltransferase (EC 2.3.1.9), encoded by WP_143333054.1 or WP_143333907.1.
- Glycolaldehyde + H2O + Nicotinamide adenine dinucleotide → Glycolate + 2 H+ + Nicotinamide adenine dinucleotide - reduced in the cytosol. Glycolaldehyde dehydrogenase (EC 1.2.1.21), no gene assigned.
- L-Serine + 5,6,7,8-Tetrahydrofolate ⇌ Glycine + H2O + 5,10-Methylenetetrahydrofolate in the cytosol. Glycine hydroxymethyltransferase, reversible (EC 2.1.2.1), encoded by WP_143333505.1.
- Glycine + Nicotinamide adenine dinucleotide + 5,6,7,8-Tetrahydrofolate → CO2 + 5,10-Methylenetetrahydrofolate + Nicotinamide adenine dinucleotide - reduced + Ammonium in the cytosol. Glycine Cleavage System (EC 1.8.1.4, 2.1.2.10, 1.4.4.2), encoded by WP_077862299.1 or WP_111950707.1 or (WP_143333137.1 and WP_143333372.1 and WP_143333373.1 and WP_143333374.1) or (WP_111950707.1 and WP_143333137.1 and WP_143333372.1 and WP_143333373.1 and WP_143333374.1).
- ATP + L-Glutamate + Ammonium → ADP + L-Glutamine + H+ + Phosphate in the cytosol. Glutamine synthetase (EC 6.3.1.2), encoded by WP_111951993.1.
- H+ + Hydroxypyruvate + Nicotinamide adenine dinucleotide - reduced → (R)-Glycerate + Nicotinamide adenine dinucleotide in the cytosol. Hydroxypyruvate reductase (NADH) (EC 1.1.1.81, 1.1.1.29, 1.1.1.26), encoded by WP_143333018.1.
- ATP + (R)-Glycerate → 3-Phospho-D-glycerate + ADP + H+ in the cytosol. Glycerate kinase (EC 2.7.1.31), encoded by WP_143333127.1.
- ATP + (R)-Glycerate → D-Glycerate 2-phosphate + ADP + H+ in the cytosol. Glycerate kinase (EC 2.7.1.165, 2.7.1.31), encoded by WP_143333127.1.
- 2-Phosphoglycolate + H2O → Glycolate + Phosphate in the cytosol. Phosphoglycolate phosphatase (EC 3.1.3.18), encoded by WP_143333608.1.
- ATP + Bicarbonate + Propanoyl-CoA → ADP + H+ + (S)-Methylmalonyl-CoA + Phosphate in the cytosol. Propionyl-CoA carboxylase (EC 6.4.1.3), no gene assigned.